One subsystem of Recon3D, a genome-scale metabolic model of Homo sapiens: 90 reactions and 55 genes.

reaction | equation | compartment | EC | gene rule | PMID
5alpha-Dihydrotestosterone sulfotransferase | 5alpha-Dihydrotestosterone + 3'-Phosphoadenylyl sulfate => 5alpha-Dihydrotestosterone sulfate + H+ + Adenosine 3',5'-bisphosphate | cytosol | - | SULT2A1 or SULT1A3 | -
Steroid 11-beta-hydroxylase | 11-Deoxycorticosterone + H+ + NADPH + 2 O2 => Aldstrn c + 2 H2O + NADP+ | mitochondria | - | CYP11B2 | -
Steryl-sulfatase | Estrone 3-sulfate + H2O => Estrone cytosol + H+ + Sulfate | endoplasmic reticulum | 3.1.6.2 | STS | -
Testicular 17-beta-hydroxysteroid dehydrogenase | Estrone cytosol + H+ + NADPH => Estradiol c + NADP+ | endoplasmic reticulum | 1.1.1.51, 1.1.1.62 | HSD17B7 | -
UDP-glucuronosyltransferase 1-10 precursor, microsomal | Estradiol c + UDP-D-glucuronate => 17beta-estradiol 3-glucosiduronic acid + UDP | endoplasmic reticulum | 2.4.1.17 | UGT1A10 or UGT1A8 | -
ESTRr | Estradiol c + H+ + NADPH + O2 => Estriol c + H2O + NADP+ | endoplasmic reticulum | - | - | -
UDP-glucuronosyltransferase 1-10 precursor, microsomal | Estriol c + UDP-D-glucuronate => 16-Glucuronide-estriol + UDP | endoplasmic reticulum | 2.4.1.17 | UGT2B4 or UGT1A10 or UGT2B28 or UGT1A8 | -
Cytochrome P450 1B1 | Estradiol c + H+ + NADPH + O2 => H2O + 4,17 dihydroxy estradiol + NADP+ | endoplasmic reticulum | - | CYP1B1 or CYP3A4 | -
17-beta-hydroxysteroid dehydrogenase | Estrone cytosol + H+ + NADH => Estradiol c + NAD+ | endoplasmic reticulum | 1.1.1.51, 1.1.1.62 | HSD17B2 | -
UDP-glucuronosyltransferase 1-10 precursor, microsomal | Estrone cytosol + UDP-D-glucuronate => Estrone 3-glucosiduronic acid + UDP | endoplasmic reticulum | 2.4.1.17 | UGT1A10 or UGT1A8 | -
17Beta-Estradiol 17-Dehydrogenase | Estrone cytosol [endoplasmic reticulum] + H+ [cytosol] + NADPH [endoplasmic reticulum] => Estradiol c [endoplasmic reticulum] + NADP+ [endoplasmic reticulum] | several | - | HSD17B6 or HSD17B2 or HSD17B7P2 or HSD17B1 or HSD17B8 or HSD17B7 or HSD17B12 or HSD17B11 or HSD17B8 or HSD17B8 or HSD17B8 or HSD17B8 or HSD17B8 | -
Steryl-sulfatase | Cholesterol sulfate + H2O <=> Chsterol c + H+ + Sulfate | endoplasmic reticulum | 3.1.6.2 | STS | -
Steryl-sulfatase | H2O + Pregnenolone sulfate <=> H+ + Prgnlone c + Sulfate | endoplasmic reticulum | 3.1.6.2 | STS | -
3 beta-hydroxysteroid dehydrogenase/delta 5-->4-isomerase type I | NAD+ + Prgnlone c => H+ + NADH + Prgstrn c | endoplasmic reticulum | 5.3.3.1 | HSD3B2 | -
Cytochrome P450 17A1 | H+ + NADPH + O2 + Prgstrn c => 17alpha-Hydroxyprogesterone + H2O + NADP+ | endoplasmic reticulum | 1.14.99.9 | CYP17A1 | -
Cytochrome P450 17A1 | 17alpha-Hydroxyprogesterone + H+ + NADPH + 0.5 O2 => Acetaldehyde + Androst-4-ene-3,17-dione + H2O + NADP+ | endoplasmic reticulum | 1.14.99.9 | CYP17A1 | -
Aromatase | Androst-4-ene-3,17-dione + NADPH + 2 O2 => Estrone cytosol + Formate + 2 H2O + NADP+ | endoplasmic reticulum | - | CYP19A1 or CYP19A1 | -
3-oxo-5-alpha-steroid 4-dehydrogenase | Androst-4-ene-3,17-dione + H+ + NADPH => 5alpha-androstane-3,17-dione + NADP+ | endoplasmic reticulum | 1.3.1.22 | SRD5A1 or SRD5A2 | -
3 alpha-hydroxysteroid dehydrogenase (type 3) | 5alpha-androstane-3,17-dione + H+ + NADH <=> Andrstrn c + NAD+ | endoplasmic reticulum | 1.1.1.50 | AKR1C4 | -
17-beta-hydroxysteroid dehydrogenase (type 7) | Andrstrn c + H+ + NADPH + 1.5 O2 => 16alpha-hydroxydehydroepiandrosterone + 2 H2O + NADP+ | endoplasmic reticulum | - | HSD17B7 | -
3 beta-hydroxysteroid dehydrogenase type 1 | 16alpha-hydroxydehydroepiandrosterone + H+ + NADPH => 5alpha-androstane-3,17-dione + H2O + NADP+ | endoplasmic reticulum | - | HSD3B2 | -
3 alpha-hydroxysteroid dehydrogenase (type 3) | 5alpha-androstane-3,17-dione + H+ + NADPH <=> Andrstrn c + NADP+ | endoplasmic reticulum | 1.1.1.50 | AKR1C4 | -
UDP-glucuronosyltransferase 1-10 precursor, microsomal | Andrstrn c + UDP-D-glucuronate => Androsterone glucuronide + UDP | endoplasmic reticulum | 2.4.1.17 | UGT2B7 or UGT1A10 or UGT2B28 or UGT1A8 or UGT2B17 | -
3 beta-hydroxysteroid dehydrogenase type 1 | 16alpha-hydroxydehydroepiandrosterone + H+ + NADH => 5alpha-androstane-3,17-dione + H2O + NAD+ | endoplasmic reticulum | - | HSD3B2 | -
Testicular 17-beta-hydroxysteroid dehydrogenase | Androst-4-ene-3,17-dione + H+ + NADPH => NADP+ + Tststerone c | endoplasmic reticulum | 1.1.1.64 | HSD17B3 | -
3-oxo-5-alpha-steroid 4-dehydrogenase | H+ + NADPH + Tststerone c => 5alpha-Dihydrotestosterone + NADP+ | endoplasmic reticulum | 1.3.1.3 | SRD5A2 or SRD5A1 | -
UDP-glucuronosyltransferase 1-10 precursor, microsomal | 5alpha-Dihydrotestosterone + UDP-D-glucuronate => 5alpha-Dihydrotestosterone glucuronide + UDP | endoplasmic reticulum | - | UGT2B28 | -
UDP-glucuronosyltransferase 1-10 precursor, microsomal | Tststerone c + UDP-D-glucuronate => Testosterone 3-glucosiduronic acid + UDP | endoplasmic reticulum | 2.4.1.17 | UGT1A10 or UGT2B28 or UGT1A8 | -
Aromatase | NADPH + 2 O2 + Tststerone c => Estradiol c + Formate + 2 H2O + NADP+ | endoplasmic reticulum | - | CYP19A1 or CYP19A1 | -
Cytochrome p450 P450 3A43 | H+ + NADPH + O2 + Tststerone c => H2O + NADP+ + W hydroxy testosterone; 19-Hydroxytestosterone | endoplasmic reticulum | 1.14.14.1 | CYP3A43 or CYP3A43 or CYP3A43 | -
Cytochrome p450 P450 3A7 | H+ + NADPH + O2 + Tststerone c => 6 beta hydroxy testosterone + H2O + NADP+ | endoplasmic reticulum | - | CYP3A7 | -
17-beta-hydroxysteroid dehydrogenase | Androst-4-ene-3,17-dione + H+ + NADH => NAD+ + Tststerone c | endoplasmic reticulum | 1.1.1.51 | HSD17B2 | -
Steroid 21-hydroxylase | 17alpha-Hydroxyprogesterone + H+ + NADPH + O2 => 11docrtsl c + H2O + NADP+ | endoplasmic reticulum | 1.14.13 | CYP21A2 | -
Steroid 21-hydroxylase | H+ + NADPH + O2 + Prgstrn c => 11-Deoxycorticosterone + H2O + NADP+ | endoplasmic reticulum | 1.14.13 | CYP21A2 | -
Cytochrome P450 17A1 | H+ + NADPH + O2 + Prgnlone c => 17alpha-Hydroxypregnenolone + H2O + NADP+ | endoplasmic reticulum | 1.14.99.9 | CYP17A1 | -
Cytochrome P450 17A1 | 17alpha-Hydroxypregnenolone + H+ + NADPH + 0.5 O2 => Acetaldehyde + Dehydroepiandrosterone + H2O + NADP+ | endoplasmic reticulum | 1.14.99.9 | CYP17A1 | -
3 beta-hydroxysteroid dehydrogenase/delta 5-->4-isomerase type I | Dehydroepiandrosterone + NAD+ => Androst-4-ene-3,17-dione + H+ + NADH | endoplasmic reticulum | 5.3.3.1 | HSD3B2 | -
3 beta-hydroxysteroid dehydrogenase/delta 5-->4-isomerase type I | 17alpha-Hydroxypregnenolone + NAD+ => 17alpha-Hydroxyprogesterone + H+ + NADH | endoplasmic reticulum | 5.3.3.1 | HSD3B2 | -
Testosterone sulfotransferase | 3'-Phosphoadenylyl sulfate + Tststerone c => H+ + Adenosine 3',5'-bisphosphate + Tststerones c | cytosol | - | SULT2A1 or SULT2A1 or SULT1A3 | -
UDP-Glucuronosyltransferase 1-10 Precursor, Microsomal | Bilirubin cytosol + UDP-D-glucuronate <=> Bilirubin monoglucuronide + UDP | endoplasmic reticulum | - | UGT1A8 | -
UDP-glucuronosyltransferase 1-10 precursor, microsomal | Bilirubin cytosol + 2 UDP-D-glucuronate => Bilirubin beta-diglucuronide + 2 UDP | endoplasmic reticulum | 2.4.1.95 | UGT1A10 or UGT1A8 or UGT1A6 or UGT1A5 or UGT1A9 or UGT1A1 or UGT1A3 or UGT1A7 or UGT1A4 | -
ESTR2r | 16alpha-Hydroxyestrone + H+ + NADH => Estriol c + NAD+ | endoplasmic reticulum | - | - | -
HMR 1927 | Chsterol c + H+ + NADPH + O2 => Cholest-5-En-3Beta,22R-Diol + H2O + NADP+ | mitochondria | - | COQ6 or CYP2E1 or CYP4V2 | -
22Beta-Hydroxycholesterol:Oxygen Oxidoreductase (Side-Chain-Cleaving) | Cholest-5-En-3Beta,22R-Diol + H+ + NADPH + O2 => Cholest-5-En-3Beta,20R,22R-Triol + H2O + NADP+ | mitochondria | - | CYP11A1 | -
20Alpha, 22Beta-Dihydroxycholesterol, Ferredoxin:Oxygen Oxidoreductase (Side-Chain-Cleaving) | Cholest-5-En-3Beta,20R,22R-Triol + H+ + NADPH + O2 => 4-Methylpentanal + 2 H2O + NADP+ + Prgnlone c | mitochondria | - | CYP11A1 | -
11Beta-Hydroxysteroid Dehydrogenase | Crtsl c + NADP+ => Cortsn r + H+ + NADPH | cytosol | - | HSD11B1 | -
3Alpha, 7Alpha, 12Alpha-Trihydroxy-5Beta-Cholest-24-Enoyl Coenzyme A Hydratase | 3alpha,7alpha,12alpha-Trihydroxy-5beta-cholest-24-enoyl-CoA + H2O => 3alpha,7alpha,12alpha,24-Tetrahydroxy-5beta-cholestanoyl-CoA | mitochondria | - | HSD17B4 | -
3-Hydroxyacyl Coenzyme A Dehydrogenase | 3alpha,7alpha,12alpha,24-Tetrahydroxy-5beta-cholestanoyl-CoA + NAD+ <=> 3alpha,7alpha,12alpha-Trihydroxy-5beta-24-oxocholestanoyl-CoA + H+ + NADH | mitochondria | - | HSD17B10 or HADHA or HADH | -
17Beta-Estradiol 17-Dehydrogenase | NADP+ + Tststerone c <=> Androst-4-ene-3,17-dione + H+ + NADPH | cytosol | 1.1.1.64 | RDH8 | -
Hydroxylation of Androst-4-Ene-3, 17-Dione | Androst-4-ene-3,17-dione + H+ + NADPH + O2 => 19-Hydroxyandrost-4-Ene-3,17-Dione + H2O + NADP+ | cytosol | - | CYP2D6 | -
21-Deoxycortisol, Hydrogen-Donor:Oxygen Oxidoreductase (21-Hydroxylating) | Crtsl c + H2O + NADP+ => 4-Pregnene-11Beta,17Alpha-Diol-3,20-Dione + H+ + NADPH + O2 | cytosol | - | CYP21A2 or CYP21A2 or CYP21A2 | -
Steroid, Hydrogen-Donor:Oxygen Oxidoreductase (17-Alpha-Hydroxylating) | 4-Pregnene-11Beta,17Alpha-Diol-3,20-Dione + H2O + NADP+ => 11Beta-Hydroxyprogesterone + H+ + NADPH + O2 | cytosol | - | CYP17A1 | -
11Beta-Hydroxyprogesterone, Hydrogen-Donor:Oxygen Oxidoreductase (21-Hydroxylating) | 11Beta-Hydroxyprogesterone + H+ + NADPH + O2 => Corticosterone + H2O + NADP+ | cytosol | - | CYP21A2 or CYP21A2 or CYP21A2 | -
Transferred to 1.3.1.30 And 1.3.1.22 | 5alpha-Pregnane-3,20-dione + NADP+ <=> H+ + NADPH + Prgstrn c | cytosol | - | - | -
Steroid 17Alpha-Monooxygenase | H+ + NADPH + O2 + Prgstrn c => 17alpha-Hydroxyprogesterone + H2O + NADP+ | cytosol | - | CYP17A1 | -
Steroid 21-Monooxygenase | 17alpha-Hydroxyprogesterone + H+ + NADPH + O2 => 11docrtsl c + H2O + NADP+ | cytosol | - | CYP21A2 or CYP21A2 or CYP21A2 | -
Steroid, Reduced-Adrenal-Ferredoxin:Oxygen Oxidoreductase (11-Hydroxylating) | 17alpha-Hydroxyprogesterone + H+ + NADPH + O2 => 4-Pregnene-11Beta,17Alpha-Diol-3,20-Dione + H2O + NADP+ | cytosol | - | CYP11B1 or CYP11B2 | -
RE1096 | 17alpha-Hydroxyprogesterone + NADPH + O2 => Acetate + Androst-4-ene-3,17-dione + H2O + NADP+ | cytosol | - | - | -
Aldo-keto reductase family 1, member C1 (chlordecone reductase; 3-alpha hydroxysteroid dehydrogenase, type I; dihydrodiol dehydrogenase 4) | H+ + NADPH + Prgstrn c => 20alpha-Hydroxyprogesterone + NADP+ | cytosol | 1.1.1.149 | AKR1C1 | -
Progesterone, Reduced Ferredoxin:Oxygen Oxidoreductase (11-Hydroxylating) | H+ + NADPH + O2 + Prgstrn c => 11Beta-Hydroxyprogesterone + H2O + NADP+ | cytosol | - | CYP11B1 or CYP11B2 | -
Steroid 21-Monooxygenase | H+ + NADPH + O2 + Prgstrn c => 11-Deoxycorticosterone + H2O + NADP+ | cytosol | - | CYP21A2 or CYP21A2 or CYP21A2 | -
11-beta-hydroxysteroid dehydrogenase type 1 | Cortsn r + H+ + NADPH <=> Crtsl c + NADP+ | endoplasmic reticulum | 1.1.1.146 | HSD11B1 or HSD11B1 | -
11-beta-hydroxysteroid dehydrogenase type 2 | Cortsn r + H+ + NADH <=> Crtsl c + NAD+ | endoplasmic reticulum | 1.1.1.146 | HSD11B2 | -
Cytochrome P450 11A1, mitochondrial [Precursor] | Chsterol c + H+ + NADPH + 2 O2 => 4-Methylpentanal + 2 H2O + NADP+ + Prgnlone c | mitochondria | - | CYP11A1 | -
Steroid 11-beta-hydroxylase | 11-Deoxycorticosterone + H+ + NADPH + O2 => Corticosterone + H2O + NADP+ | mitochondria | - | CYP11B1 | -
Corticosterone 18-Monooxygenase | Corticosterone + H+ + NADPH + O2 => 18-Hydroxycorticosterone + H2O + NADP+ | mitochondria | - | CYP11B2 | -
Corticosterone 18-Monooxygenase | 18-Hydroxycorticosterone + H+ + NADPH + O2 => Aldstrn c + 2 H2O + NADP+ | mitochondria | - | CYP11B2 | -
Steroid 11-beta-hydroxylase | 11docrtsl c + H+ + NADPH + O2 => Crtsl c + H2O + NADP+ | mitochondria | 1.14.15.4 | CYP11B1 | -
Steryl-sulfatase | Dehydroepiandrosterone sulfate + H2O => Dehydroepiandrosterone + H+ + Sulfate | endoplasmic reticulum | 3.1.6.2 | STS | -
UDP-glucuronosyltransferase 1-10 precursor, microsomal | 3alpha-Hydroxy-5beta-androstan-17-one + UDP-D-glucuronate => Etiocholan-3alpha-ol-17-one 3-glucuronide + UDP | endoplasmic reticulum | 2.4.1.17 | UGT1A10 or UGT1A8 | -
Steryl-Sulfatase | 17Alpha-Hydroxypregnenolone Sulfate + H2O <=> 17alpha-Hydroxypregnenolone + H+ + Sulfate | cytosol | - | STS | -
3 beta-hydroxysteroid dehydrogenase/delta 5-->4-isomerase type I | 17alpha-Hydroxypregnenolone + NAD+ => 17alpha-Hydroxyprogesterone + H+ + NADH | cytosol | 5.3.3.1 | HSD3B1 | -
RE1134 | 17alpha-Hydroxypregnenolone + NADPH + O2 => Acetate + Dehydroepiandrosterone + H2O + NADP+ | cytosol | - | - | -
Dehydroepiandrosterone sulfotransferase | Dehydroepiandrosterone + 3'-Phosphoadenylyl sulfate => Dehydroepiandrosterone sulfate + H+ + Adenosine 3',5'-bisphosphate | cytosol | 2.8.2.15, 2.8.2.2 | SULT1E1 or SULT2A1 or SULT1A3 | -
Steryl-sulfatase | Dehydroepiandrosterone sulfate + H2O => Dehydroepiandrosterone + H+ + Sulfate | cytosol | 3.1.6.2 | STS | -
Steryl-sulfatase | Cholesterol sulfate + H2O <=> Chsterol c + H+ + Sulfate | cytosol | 3.1.6.2 | STS | -
Steroid sulfotransferase | Chsterol c + 3'-Phosphoadenylyl sulfate => Cholesterol sulfate + H+ + Adenosine 3',5'-bisphosphate | cytosol | 2.8.2.2 | SULT2B1 or SULT1A3 | -
Steryl-sulfatase | H2O + Pregnenolone sulfate <=> H+ + Prgnlone c + Sulfate | cytosol | 3.1.6.2 | STS | -
3 beta-hydroxysteroid dehydrogenase/delta 5-->4-isomerase type I | NAD+ + Prgnlone c => H+ + NADH + Prgstrn c | cytosol | 5.3.3.1 | HSD3B1 | -
Steroid sulfotransferase | 3'-Phosphoadenylyl sulfate + Prgnlone c => H+ + Adenosine 3',5'-bisphosphate + Pregnenolone sulfate | cytosol | 2.8.2.2 | SULT2A1 or SULT2B1 or SULT1A3 | -
Formation of 21-Hydroxypregnenolone | H+ + NADPH + O2 + Prgnlone c => 21-Hydroxypregnenolone + H2O + NADP+ | cytosol | - | CYP21A2 | -
Pregnenolone, Hydrogen-Donor:Oxygen Oxidoreductase (21-Hydroxylating) | H+ + NADPH + O2 + Prgnlone c => 21-Hydroxypregnenolone + H2O + NADP+ | cytosol | - | CYP21A2 or CYP21A2 or CYP21A2 | -
3Beta-Hydroxy-Delta5-Steroid Dehydrogenase | 21-Hydroxypregnenolone + NAD+ => 11-Deoxycorticosterone + H+ + NADH | cytosol | - | HSD3B1 or HSD3B2 | -
3Beta-Hydroxy-Delta5-Steroid Dehydrogenase | NAD+ + Prgnlone c => Pregn-5-Ene-3,20-Dione + H+ + NADH | cytosol | - | HSD3B1 or HSD3B2 | -
Steroid Delta-Isomerase | Pregn-5-Ene-3,20-Dione => Prgstrn c | cytosol | - | HSD3B1 or HSD3B2 | -
17Alpha-Hydroxypregnenolone, Hydrogen-Donor:Oxygen Oxidoreductase (21-Hydroxylating) | 17alpha-Hydroxypregnenolone + H+ + NADPH + O2 => 17Alpha,21-Dihydroxypregnenolone + H2O + NADP+ | cytosol | - | CYP21A2 or CYP21A2 or CYP21A2 | -
3Beta-Hydroxy-Delta5-Steroid Dehydrogenase | 17Alpha,21-Dihydroxypregnenolone + NAD+ => 11docrtsl c + H+ + NADH | cytosol | - | HSD3B1 or HSD3B2 | -
Steryl-sulfatase | Estrone 3-sulfate + H2O => Estrone cytosol + H+ + Sulfate | cytosol | 3.1.6.2 | STS | -
Estrogen sulfotransferase | Estrone cytosol + 3'-Phosphoadenylyl sulfate => Estrone 3-sulfate + H+ + Adenosine 3',5'-bisphosphate | cytosol | 2.8.2.4 | SULT1E1 or SULT1A1 or SULT1A1 or SULT1A1 or SULT1A1 or SULT1A1 or SULT1A3 | -
Testicular 17-beta-hydroxysteroid dehydrogenase | Estrone cytosol + H+ + NADPH <=> Estradiol c + NADP+ | cytosol | 1.1.1.51, 1.1.1.62 | HSD17B1 or HSD17B8 | -

Genes: SULT2A1, SULT1A3, SULT1E1, HSD17B7, HSD17B2, AKR1C4, HSD3B1, HSD3B2, CYP11B2, CYP17A1, CYP19A1, CYP21A2, SULT2B1, SRD5A1, SRD5A2, STS, UGT1A8, UGT1A10, UGT1A6, UGT1A5, UGT1A9, UGT1A1, UGT1A3, UGT1A7, UGT1A4, UGT2B28, UGT2B4, HSD17B3, CYP2D6, COQ6, CYP2E1, CYP4V2, CYP11A1, HSD11B1, HSD17B6, HSD17B7P2, HSD17B1, HSD17B8, HSD17B12, HSD17B11, HSD17B4, AKR1C1, SULT1A1, RDH8, CYP11B1, HSD17B10, HADHA, HADH, HSD11B2, CYP1B1, CYP3A4, CYP3A43, CYP3A7, UGT2B7, UGT2B17

Subsystem: Steroid metabolism